MTARC2 (Homo sapiens): relations recorded in Comparative Toxicogenomics Database
Pathway Commons computed the links between genes from records about chemicals. Many just mean that two genes share a chemical or a treatment in the cited papers.

MTARC2 controls consumption of N(4)-hydroxycytidine [PMID 22924387]; benzamidoxime [PMID 22924387]; sulfamethoxazole hydroxylamine [PMID 25170804].
MTARC2 has its expression controlled by INS [PMID 28628672]; NOG [PMID 27188386].
MTARC2 is affected by 2,2',4,4'-Tetrabromodiphenyl ether [PMID 23146750]; 2,3,7,8-tetrachlorodibenzodioxine [PMID 20106945, 21632981]; 3-isobutyl-1-methyl-7H-xanthine [PMID 28628672]; 4,4'-sulfonyldiphenol [PMID 27685785, 28628672]; Bisphenol B [PMID 34186270]; CGP 52608 [PMID 28238834]; Copper [PMID 20971185]; N(alpha)-methyl-L-tryptophan [PMID 31054353]; aflatoxin B1 [PMID 22100608, 27153756]; all-trans-retinoic acid [PMID 33167477]; benzo[a]pyrene [PMID 27901495, 32234424]; bisphenol A [PMID 34186270]; bisphenol F [PMID 28628672]; cyclosporin A [PMID 20106945, 25562108]; dexamethasone [PMID 28628672]; dorsomorphin [PMID 27188386]; entinostat [PMID 26272509, 27188386]; indometacin [PMID 28628672]; nickel atom [PMID 24768652, 25583101]; nickel sulfate [PMID 22714537]; panobinostat [PMID 26272509, 27188386]; paracetamol [PMID 25704631]; perfluorooctanoic acid [PMID 23146750]; testosterone [PMID 33359661]; thapsigargin [PMID 22378314].
MTARC2 is affected by thimerosal [PMID 27188386]; tunicamycin [PMID 22378314]; valproic acid [PMID 17292431, 19101580, 20546886, 21427059, 25979313].
MTARC2 is in a complex with RORA.